Protein: PPP1R12B (protein phosphatase 1 regulatory subunit 12B)
Species: Homo sapiens
Database: PhosphoSitePlus regulatory sites
Protein type: Activator; Motility/polarity/chemotaxis; Protein phosphatase, regulatory subunit
UniProt: O60237

Modified sites with a known effect (1):
- T646 phosphorylation: ARQTRRStQGVTLTD | function: activity, inhibited | note: inhibits phosphatase activity of PP1c-delta | PMID 16431080
